Text mining of the figure suggests these Homo sapiens genes: PTPN22, BCR, TRAF6, CSK, LYN, BCL10, CARD11, MALT1, CD79A, CD79B, SYK, BLK, CD19, BANK1, BTK, PTEN, MYC, ELK1, CD22, CD72, MTOR

Caption: Signaling molecules downstream of the B cell receptor that are associated with autoimmunity. The signaling pathway downstream of the B cell receptor (BCR) contains signaling molecules that are partially shared with other pathways. In particular, the BAFF receptor provides essential survival signals and the CD19 co-receptor, which is intimately connected to the BCR. Inhibitory signals are provided by the kinase CSK and various phosphatases, including SHIP-1 and SHP-1, the activity of which is induced by Siglec-10, FcγRIIb, and CD22 surface receptors, as well as PTEN and PTPN22. Highlighted signaling molecules have been linked to an increased risk in the development of autoimmune disease (yellow), have crucial inhibitory function in BCR signaling by preventing autoimmunity (orange), or show increased expression and/or activity in B cells from autoimmune disease patients (red). Signaling molecule abbreviations are explained in the text.
Paper: Aberrant B Cell Signaling in Autoimmune Diseases. Odilia B. J. Corneth, et al. Cells. 2022 Nov;11(21):3391. PMC9654300, F2
Pathway figure: Aberrant B Cell Signaling in Autoimmune Diseases
